Organism: Schizosaccharomyces pombe 972h-

Function:
Required in S.pombe M (minus) cells for production of M-factor pheromone. Involved in the transport of the farnesyl-derivation of the M-factor pheromone.

Transport:
Acetaminophen cystein [Liver, Cytoplasm] + Water [Liver, Cytoplasm] + Adenosine triphosphate [Liver, Cytoplasm] => Acetaminophen cystein [Extracellular Space] + Phosphate [Liver, Cytoplasm] + Adenosine diphosphate [Liver, Cytoplasm]; enzyme in Liver, Hepatocyte, Cell Membrane

Enzyme or complex: Multidrug resistance-associated protein 4 (Mating factor M secretion protein mam1, mam1, UniProt P78966)